MNXR111145: S-adenosyl-L-methionine:demethylspheroidene O-methyltransferase

Reaction: S-adenosyl-L-homocysteine + H(+) + spirilloxanthin = S-adenosyl-L-methionine + Hydroxyspirilloxanthin
Mass and charge balanced.
Compounds:
- S-adenosyl-L-homocysteine (MNXM1102167; chebi:57856), C14H20N6O5S, charge 0, SMILES NC1=NC=NC2=C1N=CN2[C@@H]1O[C@H](CSCC[C@H]([NH3+])C(=O)[O-])[C@@H](O)[C@H]1O
- H(+) (MNXM1; mnx:PROTON), H, charge 1, SMILES [H+]
- spirilloxanthin (MNXM5931; chebi:35328), C42H60O2, charge 0, SMILES COC(C)(C)C/C=C/C(C)=C/C=C/C(C)=C/C=C/C(C)=C/C=C/C=C(C)/C=C/C=C(C)/C=C/C=C(C)/C=C/CC(C)(C)OC
- S-adenosyl-L-methionine (MNXM1363767; chebi:59789), C15H23N6O5S, charge 1, SMILES C[S+](CC[C@H]([NH3+])C(=O)[O-])C[C@H]1O[C@@H](N2C=NC3=C2N=CN=C3N)[C@H](O)[C@@H]1O
- Hydroxyspirilloxanthin (MNXM5789; chebi:80150), C41H58O2, charge 0, SMILES COC(C)(C)C/C=C/C(C)=C/C=C/C(C)=C/C=C/C(C)=C/C=C/C=C(C)/C=C/C=C(C)/C=C/C=C(C)/C=C/CC(C)(C)O
EC numbers: 2.1.1; 2.1.1.-; 2.1.1.210 (demethylspheroidene O-methyltransferase)

The same reaction in each source database:
- KEGG R07524 (S-adenosyl-L-methionine:demethylspheroidene O-methyltransferase): Hydroxyspirilloxanthin + S-Adenosyl-L-methionine <=> Spirilloxanthin + S-Adenosyl-L-homocysteine
- MetaCyc RXN-11651: S-adenosyl-L-methionine + hydroxyspirilloxanthin => spirilloxanthin + S-adenosyl-L-homocysteine + H+
- ModelSEED rxn07355 (S-adenosyl-L-methionine:demethylspheroidene O-methyltransferase; R07524; hydroxyspirilloxanthin O-methyltransferase): S-Adenosyl-L-methionine + Hydroxyspirilloxanthin = S-Adenosyl-homocysteine + H+ + Spirilloxanthin
